Curated chemical-gene interactions, Comparative Toxicogenomics Database
Organism: Mus musculus

Effects on cell and tissue processes:
- the compound inhibits the reaction [[[Dexamethasone co-treated with Rosiglitazone co-treated with INS1 protein] results in increased fat cell differentiation] which results in increased lipid biosynthetic process], in 3T3-L1 Cells (PMID 28625492)
- the compound results in decreased fat cell differentiation, in 3T3-L1 Cells (PMID 28625492)
- the compound inhibits the reaction [[Dexamethasone co-treated with Rosiglitazone co-treated with INS1 protein] results in increased lipid biosynthetic process], in 3T3-L1 Cells (PMID 28625492)

Compound: mansonone C (MeSH C517072)
